# Hepatic venoocclusive disease with immunodeficiency
KEGG disease H01264
Category: Immune system disease

Hepatic venoocclusive disease with immunodeficiency (VODI) is an autosomal recessive primary immunodeficiency associated with hepatic vascular occlusion and fibrosis. Mutations in the gene coding PML nuclear body protein Sp110 were found to be associated with VODI.

Genes
SP110 (SP110 nuclear body protein)

Classification
Human diseases in ICD-11 classification > 04 Diseases of the immune system > Primary immunodeficiencies > 4A01  Primary immunodeficiencies due to disorders of adaptive immunity

Cross-references
ICD-11: 4A01.33
MeSH: C537257
OMIM: 235550

References
Roscioli T et al. Mutations in the gene encoding the PML nuclear body protein Sp110 are associated with immunodeficiency and hepatic veno-occlusive disease. Nat Genet 38:620-2 (2006) doi:10.1038/ng1780
